A KEGG ortholog group

## Diseases
Hermansky-Pudlak syndrome (H00166)

## Functional classification
KEGG Orthology (KO) > Brite Hierarchies > Protein families: genetic information processing > Membrane trafficking
Membrane trafficking > Endosome - Lysosome transport > Others > BLOC-2 complex

Name of this ortholog: Hermansky-Pudlak syndrome 5 protein
KEGG ortholog K20191
Symbol: HPS5

## Genes in model organisms
Homo sapiens (human): HPS5
Mus musculus (house mouse): Hps5
Drosophila melanogaster (fruit fly): p
Caenorhabditis elegans (nematode): W09G3.6
Rattus norvegicus (rat): Hps5
Danio rerio (zebrafish): hps5

## Cross-references
GO: 0031084

## References
Di Pietro SM et al. Characterization of BLOC-2, a complex containing the Hermansky-Pudlak syndrome proteins HPS3, HPS5 and HPS6. Traffic 5:276-83 (2004) PMID:15030569
Helip-Wooley A et al. Improper trafficking of melanocyte-specific proteins in Hermansky-Pudlak syndrome type-5. J Invest Dermatol 127:1471-8 (2007) PMID:17301833
